NH4OH (cpd00985) in ModelSEED biochemistry

formula H6NO, charge 1, mass 35.0; SMILES O.[NH4+]; InChIKey VHUUQVKOLVNVRT-UHFFFAOYSA-O

Synonyms: Ammonium hydroxide; NH(4)OH; ammonium hydroxide

KEGG C01358; MetaCyc NH4OH; BiGG nh4oh

Formed in:
- 3 NADH + 4 H+ + Nitrite => H2O + 3 NAD + NH4OH (rxn13808, EC 1.7.1.4)
- 3 NADPH + 4 H+ + Nitrite => H2O + 3 NADP + NH4OH (rxn14395, EC 1.7.1.4)
Consumed in:
- NH4OH => H2O + NH3 (rxn10772)
- H2O + NH4OH + 3 NAD-P-OR-NOP <=> 4 H+ + Nitrite + 3 NADH-P-OR-NOP (rxn20287, EC 1.7.1.4)